A compound

Properties:
Formula: C16H17NO3
Exact mass: 271.1208
Mol weight: 271.31

Reactions:
4-Hydroxyphenylacetaldehyde + Dopamine <=> this compound + H2O (R04305, EC 3.5.99.14)
S-Adenosyl-L-methionine + this compound <=> S-Adenosyl-L-homocysteine + (S)-Coclaurine (R05123, EC 2.1.1.128)

Pathways:
Isoquinoline alkaloid biosynthesis (map00950)
Biosynthesis of alkaloids derived from shikimate pathway (map01063)
Metabolic pathways (map01100)
Biosynthesis of secondary metabolites (map01110)

Modules:
Reticuline biosynthesis, dopamine + 4HPAA => (S)-reticuline (M00943)

Classification:
Phytochemical compounds > Alkaloids > Alkaloids derived from tyrosine > Isoquinoline alkaloids

This compound is (S)-Norcoclaurine.
KEGG compound C06160
Also called: 6,7-Dihydroxy-(1S)-[(4-hydroxyphenyl)methyl]-1,2,3,4-tetrahydroisoquinoline

Cross-references:
CAS: 22672-77-1
PubChem: 8416
ChEBI: 17729
KNApSAcK: C00034613
J-GLOBAL: J444.134F
